Sele (MGI:MGI:98278)
GO-CAM causal activity model. Organism: Mus musculus.

Annotated activities:
- Sele acts causally upstream of or within positive regulation of leukocyte migration (occurs in peritoneal cavity) [genetic interaction: PMID 17114491]